PLP9, PATATIN-like protein 9 (Arabidopsis thaliana)
===================================================

Lipid-related gene in the LIPID MAPS Proteome Database (LMP010985). Gene ID 825495. UniProt Q93ZQ3.

Synonyms: PATATIN-like protein 9; PLA IIIB; PLP9
Alternate names: PATATIN-like protein 9
Similarity: Belongs to the patatin family. {ECO:0000305}.
Similarity: Contains 1 patatin domain. {ECO:0000305}.
Tissue Specificity: Highly expressed in roots and at lower levels in flowers and siliques. {ECO:0000269 PubMed:21447788}.
GO function: hydrolase activity (IEA)
GO process: lipid catabolic process (IEA)
Domains: Acyl transferase/acyl hydrolase/lysophospholipase; Patatin/Phospholipase A2-related